Curated chemical-gene interactions, Comparative Toxicogenomics Database
Organism: Mus musculus

Interactions in context:
- the compound inhibits the reaction [Doxorubicin results in increased expression of ARG2 mRNA] (PMID 36587877)
- [Huang Qi co-treated with the compound] inhibits the reaction [Doxorubicin results in increased expression of ARG2 mRNA] (PMID 36587877)
- the compound inhibits the reaction [Doxorubicin results in increased expression of PLA2G4C mRNA] (PMID 36587877)
- [Huang Qi co-treated with the compound] inhibits the reaction [Doxorubicin results in increased expression of PLA2G4C mRNA] (PMID 36587877)
- the compound inhibits the reaction [Doxorubicin results in increased expression of PTGS2 mRNA] (PMID 36587877)
- [Huang Qi co-treated with the compound] inhibits the reaction [Doxorubicin results in increased expression of PTGS2 mRNA] (PMID 36587877)

Effects on cell and tissue processes:
- the compound affects the reaction [[Doxorubicin affects amino acid metabolic process] which affects the abundance of Arginine], in Serum (PMID 36587877)
- the compound affects the reaction [[Doxorubicin affects amino acid metabolic process] which affects the abundance of Proline], in Serum (PMID 36587877)
- the compound affects the reaction [[Doxorubicin affects amino acid metabolic process] which affects the abundance of Tyrosine], in Serum (PMID 36587877)
- [the compound co-treated with Huang Qi] affects the reaction [[Doxorubicin affects amino acid metabolic process] which affects the abundance of Glutamine], in Serum (PMID 36587877)
- [the compound co-treated with Huang Qi] affects the reaction [[Doxorubicin affects amino acid metabolic process] which affects the abundance of Histidine], in Serum (PMID 36587877)
- [the compound co-treated with Huang Qi] affects the reaction [[Doxorubicin affects amino acid metabolic process] which affects the abundance of Kynurenine], in Serum (PMID 36587877)
- [the compound co-treated with Huang Qi] affects the reaction [[Doxorubicin affects amino acid metabolic process] which affects the abundance of Lysine], in Serum (PMID 36587877)
- [the compound co-treated with Huang Qi] affects the reaction [[Doxorubicin affects amino acid metabolic process] which affects the abundance of N-caproylglycine], in Serum (PMID 36587877)
- [the compound co-treated with Huang Qi] affects the reaction [[Doxorubicin affects amino acid metabolic process] which affects the abundance of Ornithine], in Serum (PMID 36587877)
- [the compound co-treated with Huang Qi] affects the reaction [[Doxorubicin affects amino acid metabolic process] which affects the abundance of Proline], in Serum (PMID 36587877)
- [Huang Qi co-treated with the compound] affects the reaction [[Doxorubicin affects amino acid metabolic process] which affects the abundance of Arginine], in Serum (PMID 36587877)
- [Huang Qi co-treated with the compound] affects the reaction [[Doxorubicin affects amino acid metabolic process] which affects the abundance of Tyrosine], in Serum (PMID 36587877)
- [the compound co-treated with Huang Qi] affects the reaction [[Doxorubicin affects carnitine metabolic process] which affects the abundance of lauroylcarnitine], in Serum (PMID 36587877)
- the compound affects the reaction [[Doxorubicin affects fatty acid metabolic process] which affects the abundance of Docosahexaenoic Acids], in Serum (PMID 36587877)
- [the compound co-treated with Huang Qi] affects the reaction [[Doxorubicin affects fatty acid metabolic process] which affects the abundance of 3-hydroxydodecanoic acid], in Serum (PMID 36587877)
- [the compound co-treated with Huang Qi] affects the reaction [[Doxorubicin affects fatty acid metabolic process] which affects the abundance of Arachidonic Acid], in Serum (PMID 36587877)
- [Huang Qi co-treated with the compound] affects the reaction [[Doxorubicin affects fatty acid metabolic process] which affects the abundance of Docosahexaenoic Acids], in Serum (PMID 36587877)
- the compound affects the reaction [[Doxorubicin affects glycerophospholipid metabolic process] which affects the abundance of Glycerylphosphorylcholine], in Serum (PMID 36587877)
- [the compound co-treated with Huang Qi] affects the reaction [[Doxorubicin affects glycerophospholipid metabolic process] which affects the abundance of Glycerylphosphorylcholine], in Serum (PMID 36587877)
- [Huang Qi co-treated with the compound] affects the reaction [[Doxorubicin affects lactate metabolic process] which affects the abundance of Lactic Acid], in Serum (PMID 36587877)
- [the compound co-treated with Huang Qi] affects the reaction [[Doxorubicin affects L-pipecolic acid biosynthetic process] which affects the abundance of pipecolic acid], in Serum (PMID 36587877)
- [the compound co-treated with Huang Qi] inhibits the reaction [Doxorubicin results in decreased nucleus organization], in Heart, Cell Nucleus (PMID 36587877)
- the compound inhibits the reaction [Doxorubicin results in decreased nucleus organization], in Heart, Cell Nucleus (PMID 36587877)
- [the compound co-treated with Huang Qi] affects the reaction [[Doxorubicin affects oxoacid metabolic process] which affects the abundance of Ketoglutaric Acids], in Serum (PMID 36587877)
- [Huang Qi co-treated with the compound] affects the reaction [[Doxorubicin affects prostaglandin metabolic process] which affects the abundance of Dinoprostone], in Serum (PMID 36587877)
- the compound affects the reaction [[Doxorubicin affects pyruvate metabolic process] which affects the abundance of phenylpyruvic acid], in Serum (PMID 36587877)
- [Huang Qi co-treated with the compound] affects the reaction [[Doxorubicin affects pyruvate metabolic process] which affects the abundance of phenylpyruvic acid], in Serum (PMID 36587877)
- the compound affects the reaction [[Doxorubicin affects steroid metabolic process] which affects the abundance of Deoxycholic Acid], in Serum (PMID 36587877)
- the compound affects the reaction [[Doxorubicin affects steroid metabolic process] which affects the abundance of Taurochenodeoxycholic Acid], in Serum (PMID 36587877)
- [Huang Qi co-treated with the compound] affects the reaction [[Doxorubicin affects steroid metabolic process] which affects the abundance of Taurochenodeoxycholic Acid], in Serum (PMID 36587877)
- the compound affects the reaction [[Doxorubicin affects succinate metabolic process] which affects the abundance of Succinic Acid], in Serum (PMID 36587877)
- [Huang Qi co-treated with the compound] affects the reaction [[Doxorubicin affects succinate metabolic process] which affects the abundance of Succinic Acid], in Serum (PMID 36587877)
- [the compound co-treated with Huang Qi] inhibits the reaction [Doxorubicin results in increased vacuole organization], in Heart, Cytoplasm (PMID 36587877)
- the compound inhibits the reaction [Doxorubicin results in increased vacuole organization], in Heart, Cytoplasm (PMID 36587877)

Compound: fuzi drug herbal (MeSH C575009)
